Neil2 (MGI:MGI:2686058)
GO-CAM causal activity model. Organism: Mus musculus.

Annotated activities:
- Neil2 has microtubule binding [direct assay: PMID 15725623]
Other statements:
- Neil2 (located in cytoplasm) [direct assay: PMID 15725623]
- Neil2 (located in microtubule cytoskeleton) [direct assay: PMID 15725623]
- Neil2 (located in mitotic spindle) [direct assay: PMID 15725623]